chrysamine G
organism not stated, Comparative Toxicogenomics Database, MeSH C092559

Chrysamine G binds to protein:
- APP (PMID 15134570)
